Pathway: pyridoxine 5'-phosphate biosynthesis
Organism: Bordetella petrii (strain ATCC BAA-461 / DSM 12804 / CCUG 43448 / CIP 107267 / Se-1111R)

Class: Cofactor biosynthesis

Sub-pathway: pyridoxine 5'-phosphate from D-erythrose 4-phosphate
Step 3 of 5: Phosphoserine aminotransferase, gene serC (Bpet1884), UniProt A9IJI3, EC 2.6.1.52
  O-phospho-L-serine + 2-oxoglutarate = 3-phosphooxypyruvate + L-glutamate [RHEA:14329]
  4-(phosphooxy)-L-threonine + 2-oxoglutarate = (R)-3-hydroxy-2-oxo-4-phosphooxybutanoate + L-glutamate [RHEA:16573]
  Cofactors: pyridoxal 5'-phosphate
  Location: Cytoplasm
  Function: Catalyzes the reversible conversion of 3-phosphohydroxypyruvate to phosphoserine and of 3-hydroxy-2-oxo-4-phosphonooxybutanoate to phosphohydroxythreonine.
  Evidence for the pathway: by sequence model
Step 5 of 5: Pyridoxine 5'-phosphate synthase, gene pdxJ (Bpet3259), UniProt A9IUY4, EC 2.6.99.2
  3-amino-2-oxopropyl phosphate + 1-deoxy-D-xylulose 5-phosphate = pyridoxine 5'-phosphate + phosphate + 2 H2O + H(+) [RHEA:15265]
  Location: Cytoplasm
  Function: Catalyzes the complicated ring closure reaction between the two acyclic compounds 1-deoxy-D-xylulose-5-phosphate (DXP) and 3-amino-2-oxopropyl phosphate (1-amino-acetone-3-phosphate or AAP) to form pyridoxine 5'-phosphate (PNP) and inorganic phosphate.
  Evidence for the pathway: by sequence model
